Caption: Extensive cross talk between the oncogenic MAPK, PI3K/AKT, and JAK/STAT signaling pathways and vertical versus horizontal modes of inhibition. Vertical inhibition consists of combining two or more inhibitors targeting the same linear pathway (e.g., an EGFR inhibitor paired with a MEK inhibitor). Positive and negative feedbacks between different components of the MAPK, PI3K/AKT, and JAK/STAT signaling pathways allow for compensatory activation of one pathway when another is inhibited, which leads to tumor resistance. Horizontal inhibition mode aims to solve this resistance problem by targeting different pathways that function in parallel to regulate the same tumor-associated phenotype, such as a MEK inhibitor paired with AKT or PI3K inhibitor.
Paper: New strategies for targeting kinase networks in cancer. Ali E. Yesilkanal, et al. J Biol Chem. 2021 Oct;297(4):101128. PMC8449055, F1
Pathway figure: New strategies for targeting kinase networks in cancer
